Relations of Homo sapiens PAXIP1-AS2 in Comparative Toxicogenomics Database, through Pathway Commons

PAXIP1-AS2 is affected by CH-223191 [PMID 28655636]; cyclosporin A [PMID 27989131]; doxorubicin [PMID 29803840]; hydroquinone [PMID 31256213]; sodium arsenite [PMID 34032870].